Reaction: IFNRJ2 <-> IFNRJ2_activated (SABIO-RK)

Mus musculus: non-specific protein-tyrosine kinase (EC 2.7.10.2), Cntfr (O88507), Jak1 (P52332), Ifna1 (P01572). Source: Control mechanism of JAK/STAT signal transduction pathway (PMID 12527385).
  - IFNRJ2 => IFNRJ2 + IFNRJ + IFNRJ2_activated; tissue liver; unimolecular rate constant 0.005 s^-1